Drug: Coconut oil (JP18/NF)
KEGG drug D05326

[Properties]
* Source: Cocos nucifera

[Efficacy]
* Pharmaceutic aid (emulsifying)

[Classification]
* Crude drugs > Monocot plants > Arecaceae (palm family)
* Drugs listed in the Japanese Pharmacopoeia > Crude drugs

[Comment]
* Cocos nucifera (Palmae) seed fatty oil

[Cross-references]
* CAS: 8001-31-8
* PubChem: 17398279
